A compound

[Properties]
  Formula: C10H10N2O2
  Exact mass: 190.0742
  Mol weight: 190.20

[Reactions]
  Indole-3-acetaldehyde oxime + NADPH + Oxygen + H+ <=> this compound + NADP+ + H2O (R08607, EC 1.14.14.45, 1.14.-.-)
  this compound + L-Cysteine <=> S-(Indolylmethylthiohydroximoyl)-L-cysteine + H2O (R08608)
  Indole-3-acetaldehyde oxime + [Reduced NADPH---hemoprotein reductase] + Oxygen <=> this compound + [Oxidized NADPH---hemoprotein reductase] + H2O (R11735, EC 1.14.14.45)
  this compound + Glutathione <=> S-[(E)-N-Hydroxy(indol-3-yl)acetimidoyl]-L-glutathione + H2O (R11736, EC 1.14.14.45)

The compound described above: Indole-3-acetaldoxime N-oxide
KEGG compound C17204
Also called: IAOx N-oxide; 1-(1H-Indol-3-yl)-2-aci-nitroethane

[Cross-references]
  PubChem: 96023613
  NIKKAJI: J2.805.771G
